L-arginine biosynthesis in Shewanella sp. (strain MR-4)

Class: Amino-acid biosynthesis

Regulator: Arginine repressor, gene argR (Shewmr4_3340), UniProt Q0HEW1
  Location: Cytoplasm
  Function: Regulates arginine biosynthesis genes.

Sub-pathway: L-arginine from L-ornithine and carbamoyl phosphate
Step 2 of 3: Argininosuccinate synthase, gene argG (Shewmr4_3706), UniProt Q0HDU8, EC 6.3.4.5
  L-citrulline + L-aspartate + ATP = 2-(N(omega)-L-arginino)succinate + AMP + diphosphate + H(+) [RHEA:10932]
  Location: Cytoplasm
  Evidence for the pathway: by sequence model
Step 3 of 3: Argininosuccinate lyase, gene argH (Shewmr4_3705), UniProt Q0HDU9, EC 4.3.2.1
  2-(N(omega)-L-arginino)succinate = fumarate + L-arginine [RHEA:24020]
  Location: Cytoplasm
  Evidence for the pathway: by sequence model

Sub-pathway: N(2)-acetyl-L-ornithine from L-glutamate
Step 2 of 4: Acetylglutamate kinase, gene argB (Shewmr4_3708), UniProt Q0HDU6, EC 2.7.2.8
  N-acetyl-L-glutamate + ATP = N-acetyl-L-glutamyl 5-phosphate + ADP [RHEA:14629]
  Location: Cytoplasm
  Evidence for the pathway: by sequence model
Step 3 of 4: N-acetyl-gamma-glutamyl-phosphate reductase, gene argC (Shewmr4_3709), UniProt Q0HDU5, EC 1.2.1.38
  N-acetyl-L-glutamate 5-semialdehyde + phosphate + NADP(+) = N-acetyl-L-glutamyl 5-phosphate + NADPH + H(+) [RHEA:21588]
  Location: Cytoplasm
  Evidence for the pathway: by sequence model
